Curated chemical-gene interactions, Comparative Toxicogenomics Database
Organism: organism not stated

Interactions in context:
- the compound inhibits the reaction [Cadmium results in increased cleavage of CASP3 protein] (PMID 21544200)

Compound: Egtazic Acid (MeSH D004533)
